FL118, acting as a ‘molecular glue degrader’, binds to dephosphorylates and degrades the oncoprotein DDX5 (p68) to control c‐Myc, survivin and mutant Kras against colorectal and pancreatic cancer with high efficacy
FL118, acting as a ‘molecular glue degrader’, binds to dephosphorylates and degrades the oncoprotein DDX5 (p68) to control c‐Myc, survivin and mutant Kras against colorectal and pancreatic cancer with high efficacy. Xiang Ling, et al. Clin Transl Med. 2022 May;12(5):e881. PMC9126027, F10

Diagram of the FL118 mechanism of action to elucidate why FL118 possesses extraordinary antitumour efficacy. DDX5 (also called p68) is a multifunctional master regulator involved in (1) co‐activation of transcription of many oncogenes through the direct interactions of different transcription factors (e.g., c‐Myc) in the oncogenic gene promoters, (2) regulation of miRNA and pre‐RNA splicing (e.g., U1, U2, U3, … snRNP), and (3) ribosome biogenesis (e.g., 32S rRNA, pre‐ribosome). The novel small molecule drug FL118 binds to and functionally dephosphorylates and degrades the DDX5 protein (without decreasing DDX5 mRNA) through the proteasome degradation pathway, suggesting that FL118 could glue both DDX5 and ubiquitin‐involved protein stability/degradation regulators (i.e., FL118 acts as a “molecular glue degrader”). All the DDX5 downstream protein targets are known to be involved in cancer initiation, development, metastasis, recurrence and treatment resistance. Therefore, indirectly blocking DDX5 downstream targets through direct dephosphorylation and degradation of DDX5 by FL118 could result in FL118 high antitumour efficacy as demonstrated in this study, which used human CRC and PDAC cell and tumour models.
